One subsystem of iEC1344_C, a genome-scale metabolic model of Escherichia coli C: 2 reactions and 1 gene.
The model file names no subsystems; reactions are grouped by the subsystem or pathway that their identifiers have in BiGG, VMH, KEGG or MetaCyc, so a group may be only a fragment of its pathway.

reaction | equation | compartment | EC | gene rule | PMID
Dihydrouracil dehydrogenase (NADP) | H+ + NADPH + Uracil => 5,6-dihydrouracil + NADP+ | cytosol | 1.3.1.2 | PreA [locus_3279] | -
Dihydrothymin dehydrogenase (NADP) | H+ + NADPH + Thymine => 5,6-Dihydrothymine + NADP+ | cytosol | 1.3.1.2 | PreA [locus_3279] | -

Subsystem: Pyrimidine catabolism